Organism: Homo sapiens
Source: CollecTRI
Content: signed transcription factor to target gene interactions collected from curated and text-mined resources

Activated targets (1):
- MADCAM1 (mucosal vascular addressin cell adhesion molecule 1): GEREDB, SIGNOR; PMID 10790368

Targets with no sign in the literature, counted as activated by default (1):
- EGR1 (early growth response 1): TRRUST; PMID 21968973

Transcription factor: NKX2-3 (NK2 homeobox 3)
